RPA1
Organism: Homo sapiens

Complexes listed under this subunit:
1. RPA1 x2 [PDB; PDB:1fgu]
2. RPA1, BLM [PDB; PDB:7xv0]
3. TP53, RPA1 [PDB; PDB:2b3g]
4. RPA1, RMI1 [PDB; PDB:7xuv]
5. RPA1, HELB [PDB; PDB:7xv1]
6. RPA1, ETAA1 [PDB; PDB:8jzv]
7. RPA1, RAD9A [PDB; PDB:8jzy]
8. RPA1, MRE11 [PDB; PDB:8k00]
9. RPA1 x4, DNA2 x4 [PDB; PDB:5eay]
10. RPA2, RPA1, RPA3, RPA4 [KEGG-MEDICUS]
11. RPA1, PRIMPOL [PDB; PDB:5n8a, PDB:5n85]
12. POLA1, RPA2, RPA1, RPA3 [PDB; PDB:9mj5]
13. RPA1 x2, ATRIP x2 [PDB; PDB:4nb3, PDB:7xv4]
14. ERCC1-RPA1-XPA complex: ERCC1, XPA, RPA1 [CORUM; PMID 8972858]
15. HT_DM_Cluster114: RPA2, RPA1, RPA3, RPA4, HAUS7, TREX1 [Compleat; PMID 22036573]
16. DNA replication factor A complex: RPA2, NFKBIA, RPA1, RPA4 [Compleat; PMID 2554144]
17. BLM-CII: RPA2, RPA1, RPA3, MLH1, BLM, FAAP100, TOP3A, RMI1 [Compleat; PMID 12724401]
18. HT_SC_Cluster25: RPA2, NFKBIA, RPA1, RAD52, DNA2, SSBP1, RPA4, HLTF, WDR76 [Compleat]
19. RPA-MSH4-BLM complex: MSH4, RECQL5, RPA2, RPA1, RPA3, RECQL, BLM [Compleat; PMID 11950880]
20. 53BP1-containing complex: XRCC6, XRCC5, RPA2, RPA1, TP53BP1 [CORUM, Compleat; PMID 15856006]
21. BLM complex II: RPA2, RPA1, RPA3, BLM, TOP3A, RMI1 [CORUM, Compleat; PMID 15775963, 12724401]
22. Replication protein A complex, RPA4 variant: RPA1, RPA3, RPA4 [ComplexPortal; PMID 7760808, 14755292, 20545304]
23. BRAFT complex: FANCG, FANCA, RPA2, RPA1, RPA3, BLM, FANCC, TOP3A, FANCE, FANCF, FANCL [CORUM, Compleat; PMID 12973351]
24. DNA replication factor A complex: RPA2, RPA1, RPA3, PURA, RPA4, TONSL, PURB [Compleat; PMID 8454588, 16135809, 19116208]
25. BRAFT: FANCG, FANCA, RPA2, RPA1, RPA3, MLH1, BLM, FANCC, FAAP100, TOP3A, FANCM, RMI1, FANCE, FANCF [Compleat; PMID 12724401]
26. BRAFT complex: FANCG, FANCA, RPA2, RPA1, RPA3, MLH1, BLM, FANCC, TOP3A, RMI1, FANCE, FANCF, FANCL [CORUM, Compleat; PMID 12724401]
27. FANCA: FANCG, FANCA, RPA1, BLM, FANCC, FAAP100, TOP3A, FANCM, FANCB, RMI1, FANCE, FANCF, FANCL [Compleat; PMID 12973351, 12724401]
28. FA complex (Fanconi anemia complex): FANCG, FANCA, RPA1, BLM, FANCC, TOP3A, FANCB, RMI1, FANCE, FANCF, FANCL [CORUM, Compleat; PMID 12724401]
29. FANCM-MHF: CENPX, FANCG, FANCA, RPA2, RPA1, BLM, FANCC, FAAP100, TOP3A, FANCM, CENPS, FANCB, FAAP24, RMI1, FANCE, FANCF, FANCL [Compleat; PMID 20347428]
30. RPA complex: RPA2 x2, RPA1 x2, RPA3 x2 [CORUM, Compleat, ComplexPortal, KEGG-MEDICUS, PDB, SPIKE, hu.MAP2; PMID 2833742, 11927569, 10473346, 9660172, 9242902, 9430682, 14755292, 17765923, 17959650, 16523492; PDB:1l1o, PDB:8rk2]